Relations of Homo sapiens TTC7B in Comparative Toxicogenomics Database, through Pathway Commons
This database curates links between chemicals and genes. Its gene-to-gene pairs are inferred by rule, often only because both genes are linked to the same chemical, so the cited papers may not show a direct effect.

TTC7B has its expression controlled by NOG [PMID 27188386]; PPARA [PMID 19710929].
TTC7B is affected by (-)-cotinine [PMID 22851337]; 2,4,6-tribromophenol [PMID 31675489]; 2,4-dibromophenyl 2,4,6-tribromophenyl ether [PMID 31675489]; 2-palmitoylglycerol [PMID 37199045]; Aflatoxin B2 alpha [PMID 30157460]; Arsenic Trioxide [PMID 20458559]; FR900359 [PMID 37730182]; N-Nitrosopyrrolidine [PMID 32234424]; O-methyleugenol [PMID 32234424]; acetochlor [PMID 34516295]; aflatoxin B1 [PMID 19770486, 20106945, 21641981, 27153756, 30157460]; all-trans-retinoic acid [PMID 33167477]; aristolochic acid A [PMID 33212167]; avobenzone [PMID 31016361]; benzo[a]pyrene [PMID 19770486, 20064835, 20106945, 21632981, 22316170, 26238291 and 1 more]; benzo[a]pyrene diol epoxide I [PMID 26238291]; bisphenol A [PMID 22576693, 26063408, 31601247, 31675489, 31715268, 33221593]; bisphenol F [PMID 31601247]; cisplatin [PMID 27392435]; cyclosporin A [PMID 20106945, 25562108, 27989131]; dorsomorphin [PMID 27188386]; formaldehyde [PMID 23649840]; fulvestrant [PMID 31601247]; hydrogen peroxide [PMID 20044591]; lead(0) [PMID 31636367].
TTC7B is affected by methylmercury chloride [PMID 23179753, 26272509, 27188386]; paracetamol [PMID 29067470]; phenobarbital [PMID 19159669]; pirinixic acid [PMID 19710929]; quercetin [PMID 21632981]; rotenone [PMID 28374803, 29955902]; sunitinib [PMID 31533062]; tris(2-butoxyethyl) phosphate [PMID 29024780]; valproic acid [PMID 25979313, 29154799].